Organism: Homo sapiens
Source: OmniPath curated transcription factor targets

Targets, with the resources that list them (1):
- PRB4 (proline rich protein BstNI subfamily 4): CollecTRI, SIGNOR; PMID 29156722

Transcription factor: NSD1 (nuclear receptor binding SET domain protein 1)
